Ruvbl1: innate immunity interactions
Curated in InnateDB. Organism: Mus musculus.

- Eed interacts with Ruvbl1 (physical association). coimmunoprecipitation, stem cell, embryo, PMID 24457600; affinity chromatography technology, PMID 24457600